1,2-dihexadecanoyl-sn-glycero-3-phospho-(1'-sn-glycerol) (cpd25117) in ModelSEED biochemistry

formula C38H74O10P, charge -1, mass 722.0; SMILES CCCCCCCCCCCCCCCC(=O)OC[C@H](COP(=O)([O-])OC[C@@H](O)CO)OC(=O)CCCCCCCCCCCCCCC; InChIKey BIABMEZBCHDPBV-MPQUPPDSSA-M

Synonyms: (2R)-2,3-bis(hexadecanoyloxy)propyl (2S)-2,3-dihydroxypropyl phosphate; 1,2-dihexanoyl-sn-glycero-3-phospho-(1'-sn-glycerol)(1-); 1,2-dipalmitoyl-phosphatidylglycerol; 1,2-dipalmitoyl-sn-3-phosphatidylglycerol(1-); 16:0-16:0-PG; PG(16:0/16:0); PG(16:0/16:0)(1-); phosphatidylglycerol (dihexadecanoyl, n-C16:0)

MetaCyc CPD-8260; ChEBI 72829

Formed in:
- H2O [inside] + ATP [inside] + 1,2-dihexadecanoyl-sn-glycero-3-phospho-(1'-sn-glycerol) [inside] => ADP [inside] + Phosphate [inside] + H+ [inside] + 1,2-dihexadecanoyl-sn-glycero-3-phospho-(1'-sn-glycerol) [outside] (rxn18224, EC 3.6.3.1)
- H2O + 1,2-dipalmitoyl-phosphatidylglycerol-phosphate => Phosphate + 1,2-dihexadecanoyl-sn-glycero-3-phospho-(1'-sn-glycerol) (rxn36937, EC 3.1.3.27)
- Palmitoyl-CoA + 1-acyl-sn-glycero-3-phosphoglycerol (n-C16:0) <=> CoA + 1,2-dihexadecanoyl-sn-glycero-3-phospho-(1'-sn-glycerol) (rxn50429)
Consumed in:
- H2O + 1,2-dihexadecanoyl-sn-glycero-3-phospho-(1'-sn-glycerol) => H+ + Palmitate + 1-acyl-sn-glycero-3-phosphoglycerol (n-C16:0) (rxn52092)